ferrochelatase (EC 4.99.1.1): catalytic mechanism

Ferrochelatase (protoheme ferrolyase) catalyses the terminal step in heme biosynthesis, the insertion of ferrous iron into protoporphyrin IX to form protoheme IX (heme). In eukaryotes, the enzyme is nuclear encoded, synthesised in the cytoplasm, and translocated to the mitochondrion where it is proteolytically processed to its mature size of 42 kDa. Within the mitochondria, ferrochelatase is associated with the inner mitochondrial membrane with the active site facing the mitochondrial matrix.
Reference protein: Ferrochelatase, mitochondrial, FECH (P22830) of Homo sapiens (Human)
Reaction: iron(2+) (CHEBI:29033) + protoporphyrin(2-) (CHEBI:57306) => ferroheme b(2-) (CHEBI:60344) + 2 hydron (CHEBI:15378)

Catalytic residues:
- Met76 (Met76 in PDB 1hrk chain A, CATH 3.40.50.1400): 
- Leu98 (Leu98 in PDB 1hrk chain A, CATH 3.40.50.1400): 
- Leu92 (Leu92 in PDB 1hrk chain A, CATH 3.40.50.1400): 
- Asp340 (Asp340 in PDB 1hrk chain A, CATH 3.40.50.1400): 
- Glu347 (Glu347 in PDB 1hrk chain A, CATH 3.40.50.1400): 
- Arg164 (Arg164 in PDB 1hrk chain A, CATH 3.40.50.1400): 
- Tyr165 (Tyr165 in PDB 1hrk chain A, CATH 3.40.50.1400): 
- His263 (His263 in PDB 1hrk chain A, CATH 3.40.50.1400): metal ligand, proton acceptor
- Glu343 (Glu343 in PDB 1hrk chain A, CATH 3.40.50.1400): metal ligand, proton acceptor

Mechanism proposal 1 (rating 2 of 3): Fe begins being coordinated to Glu343, His 263 and two water molecules. The bond between Fe and Glu343 is broken, Fe immediately forms a new bond with one of the unprotonated nitrogens of the porphyrin ring. Glu343 deprotonates one of the nitrogens of the porphyrin ring allowing the second Fe-N bond to be formed. One of the water molecules dissociates from Fe. The bond between His263 and Fe breaks allowing the third Fe-N bond to be formed. His263 deprotonates the final nitrogen of the porphyrin ring allowing the fourth Fe-N bond to be formed.The second water molecule dissociates from Fe. Leaving Fe bound to the porphyrin ring.
Step 1. The bond between Fe and Glu343 is broken, Fe immediately forms a new bond with one of the unprotonated nitrogens of the porphyrin ring.
Step 2. Glu343 deprotonates one of the nitrogens of the porphyrin ring allowing the second Fe-N bond to be formed. One of the water molecules dissociates from Fe.
Step 3. The bond between His263 and Fe breaks allowing the third Fe-N bond to be formed.
Step 4. His263 deprotonates the final nitrogen of the porphyrin ring allowing the fourth Fe-N bond to be formed.The second water molecule dissociates from Fe.
Chemical components: overall product formed, rate-determining step, coordination, overall reactant used, decoordination from a metal ion, proton transfer
References: Human Ferrochelatase: Characterization of Substrate−Iron Binding and Proton-Abstracting Residues† (PMID:11502175); The 2.0 A structure of human ferrochelatase, the terminal enzyme of heme biosynthesis. (PMID:11175906); Human Ferrochelatase: Insights for the Mechanism of Ferrous Iron Approaching Protoporphyrin IX by QM/MM and QTCP Free Energy Studies. (PMID:27801584); QM/MM study of the insertion of metal ion into protoporphyrin IX by ferrochelatase. (PMID:19850353)
